ZNF184: pathway-derived functional interactions
Reactome functional interaction network. Organism: Homo sapiens.

ZNF184 is acted on by [expression control] EP300, HNF4A, JUND.